Pathway: adenosylcobalamin biosynthesis
Organism: Burkholderia ambifaria (strain MC40-6)

Class: Cofactor biosynthesis

Sub-pathway: cob(II)yrinate a,c-diamide from sirohydrochlorin (anaerobic route)
Step 6 of 10: Cobalt-precorrin-5B C(1)-methyltransferase, gene cbiD (BamMC406_1594), UniProt B1YQE3, EC 2.1.1.195
  Co-precorrin-5B + S-adenosyl-L-methionine = Co-precorrin-6A + S-adenosyl-L-homocysteine [RHEA:26285]
  Function: Catalyzes the methylation of C-1 in cobalt-precorrin-5B to form cobalt-precorrin-6A.
  Evidence for the pathway: by sequence model
